# Medrogestone Drug Metabolism (SMP0130943, PW132611)

Organism: Homo sapiens
Category: Metabolite Pathway / Metabolic

## Description
Medrogestone is a drug that is not metabolized by the human body as determined by current research and biotransformer analysis. Medrogestone passes through the liver and is then excreted from the body mainly through the kidney.

## Proteins
Solute carrier organic anion transporter family member 1B1 (SLCO1B1, Q9Y6L6)

## Compounds and other labels in the diagram
Liver

## References
PMID 29126136, PMID 10358072, PMID 10601278, PMID 10644574